PANK2 (pantothenate kinase 2)
Signalling relations curated in SPIKE. Organism: Homo sapiens.

Interacts with: EIF4A2 (IP) [PMID 17353931]; YWHAQ (IP) [PMID 17353931]; NFKB1 (IP) [PMID 14743216]; RASGRF2 (IP) [PMID 17353931]; LXN (IP) [PMID 17353931]; VDAC1 (IP) [PMID 17353931]; YWHAZ [PMID 15161933]; DHX36 (IP) [PMID 17353931]